Transcriptome Analysis of Peripheral Blood Mononuclear Cells in Pulmonary Sarcoidosis
Transcriptome Analysis of Peripheral Blood Mononuclear Cells in Pulmonary Sarcoidosis. Keiichiro Yoshioka, et al. Front Med (Lausanne). 2022;9:822094. PMC8818883, F4

Genes involved in tumor necrosis factor (TNF) signaling pathway in pulmonary sarcoidosis peripheral blood mononuclear cells (PBMCs) by Kyoto Encyclopedia of Genes and Genomes (KEGG). A graphical illustration of KEGG pathway analysis of DEGs (log2-fold change with FDR < 0.05) related to TNF signaling pathway in pulmonary sarcoidosis PBMCs. The color intensity corresponds to the levels of upregulation (red) or downregulation (green) of the DEGs in pulmonary sarcoidosis PBMCs.

Automatic matches of the figure's words to Homo sapiens gene names (unchecked): TNF, TRAF2, FADD, ITCH, NEB
